Pathway: 1,6-anhydro-N-acetylmuramate degradation
Organism: Salmonella paratyphi C (strain RKS4594)

Class: Amino-sugar metabolism

Member: Anhydro-N-acetylmuramic acid kinase, gene anmK (SPC_2285), UniProt C0Q5T6, EC 2.7.1.170
  1,6-anhydro-N-acetyl-beta-muramate + ATP + H2O = N-acetyl-D-muramate 6-phosphate + ADP + H(+) [RHEA:24952]
  Function: Catalyzes the specific phosphorylation of 1,6-anhydro-N-acetylmuramic acid (anhMurNAc) with the simultaneous cleavage of the 1,6-anhydro ring, generating MurNAc-6-P. Is required for the utilization of anhMurNAc either imported from the medium or derived from its own cell wall murein, and thus plays a role in cell wall recycling.
  Evidence for the pathway: by sequence model
